Ligand: setmelanotide
Type: peptide, approved drug

Targets:
1. MC1 receptor [MC1R] (agonist; pKi 8.4; human; PMID 19646498)
2. MC3 receptor [MC3R] (agonist; pKi 8.0; human; PMID 19646498)
3. MC4 receptor [MC4R] (agonist, selective; pKi 8.7; human; PMID 19646498, 33137293)
4. MC4 receptor [Mc4r] (agonist; pKi 8.6; rat; PMID 19646498)
5. MC5 receptor [MC5R] (agonist; pKi 6.4; human; PMID 19646498)